# Juvenile myoclonic epilepsy
KEGG disease H02217
Category: Nervous system disease

Juvenile myoclonic epilepsy (JME/EJM) is the most common form of idiopathic generalized epilepsy. JME appears around puberty and is characterized by seizures with bilateral and irregular myoclonic jerks, predominantly in the arms. No disturbance of consciousness is noticeable. Response to appropriate drugs is good.

[Genes]
* (EJM1) EFHC1 (EF-hand domain containing 1)
* (EJM5) GABRA1 (gamma-aminobutyric acid type A receptor subunit alpha1)
* (EJM6) CACNB4 (calcium voltage-gated channel auxiliary subunit beta 4)
* (EJM7) GABRD (gamma-aminobutyric acid type A receptor subunit delta)
* (EJM8) CLCN2 (chloride voltage-gated channel 2)
* (EJM10) ICK (ciliogenesis associated kinase 1)

[Pathways]
* Cadherin signaling (hsa04519)

[Networks]
* Cadherin signaling (nt06549)

[Parent group]
* Idiopathic generalized epilepsies

[Classification]
* Human diseases in ICD-11 classification > 08 Diseases of the nervous system > Epilepsy or seizures > 8A61  Genetic or presumed genetic syndromes primarily expressed as epilepsy
* Pathway-based classification of diseases > Cellular processes > nt06549  Cadherin signaling

[Cross-references]
* ICD-11: 8A61.30
* MeSH: D020190
* OMIM: 254770 611136 607682 613060 607628 617924

[References]
* Wolf P et al. Juvenile myoclonic epilepsy: A system disorder of the brain. Epilepsy Res 114:2-12 (2015) doi:10.1016/j.eplepsyres.2015.04.008
* Suzuki T et al. Mutations in EFHC1 cause juvenile myoclonic epilepsy. Nat Genet 36:842-9 (2004) doi:10.1038/ng1393
* Cossette P et al. Mutation of GABRA1 in an autosomal dominant form of juvenile myoclonic epilepsy. Nat Genet 31:184-9 (2002) doi:10.1038/ng885
* Bailey JN et al. Variant Intestinal-Cell Kinase in Juvenile Myoclonic Epilepsy. N Engl J Med 378:1018-1028 (2018) doi:10.1056/NEJMoa1700175
